Transport in Shigella boydii Sb227
Subsystem of iSBO_1134, a genome-scale metabolic model of Shigella boydii Sb227. It holds 15 reactions and 14 genes.

1. Tricarballylate transport into periplasm
   Tricarballylate [extracellular space] => Tricarballylate [periplasm]

2. L-leucine transport in via sodium symport
   L-Leucine [periplasm] + Sodium [periplasm] <=> L-Leucine [cytosol] + Sodium [cytosol]
   Genes: brnQ

3. Octadecenoate transport via proton symport
   H+ [periplasm] + Octadecenoate (n-C18:1) [periplasm] => H+ [cytosol] + Octadecenoate (n-C18:1) [cytosol]
   Genes: vacJ

4. Glycine betaine transport via proton symport (periplasm)
   Glycine betaine [periplasm] + H+ [periplasm] <=> Glycine betaine [cytosol] + H+ [cytosol]
   Genes: proP

5. Hexadecanoate transport via proton symport
   H+ [periplasm] + Hexadecanoate (n-C16:0) [periplasm] => H+ [cytosol] + Hexadecanoate (n-C16:0) [cytosol]
   Genes: fadL

6. Inositol transport in via proton symport
   H+ [extracellular space] + Myo-Inositol [extracellular space] <=> H+ [cytosol] + Myo-Inositol [cytosol]

7. 1-deoxy-d-xyluose transport
   1-deoxy-D-xylulose [extracellular space] <=> 1-deoxy-D-xylulose [periplasm]
   Genes: phoE or SBO_1689 or ompC

8. Chitobiose transport via PTS
   Chitobiose [periplasm] + Phosphoenolpyruvate [cytosol] => Chitobiose-6-phosphate [cytosol] + Pyruvate [cytosol]
   Genes: chbA and celA and chbC and ptsH and ptsI Closed in the default model.

9. Nicotinamide riboside transport
   N Ribosylnicotinamide [periplasm] => N Ribosylnicotinamide [cytosol]
   Genes: pnuC

10. Octadecanoate transport via proton symport
   H+ [periplasm] + Octadecanoate (n-C18:0) [periplasm] => H+ [cytosol] + Octadecanoate (n-C18:0) [cytosol]
   Genes: vacJ

11. L-gulonate transport
   L-gulonate [extracellular space] <=> L-gulonate [periplasm]
   Genes: phoE or SBO_1689 or ompC

12. Tetradecanoate transport via proton symport
   H+ [periplasm] + Tetradecanoate (n-C14:0) [periplasm] => H+ [cytosol] + Tetradecanoate (n-C14:0) [cytosol]
   Genes: yfdC

13. Dodecanoate transport via proton symport
   Dodecanoate (n-C12:0) [periplasm] + H+ [periplasm] => Dodecanoate (n-C12:0) [cytosol] + H+ [cytosol]
   Genes: yfdC

14. Myo-inositol transport
   H+ [periplasm] + Myo-Inositol [periplasm] => H+ [cytosol] + Myo-Inositol [cytosol]

15. 4-hydroxy-L-threonine transport
   4-Hydroxy-L-threonine [extracellular space] <=> 4-Hydroxy-L-threonine [periplasm]
   Genes: phoE or SBO_1689 or ompC